MNXR188686: Propionyl-CoA carboxylase

Reaction: hydrogencarbonate + propanoyl-CoA + ATP = (S)-methylmalonyl-CoA + H(+) + ADP + phosphate
Mass and charge balanced.
Compounds:
- hydrogencarbonate (MNXM1094693; chebi:17544), CHO3, charge -1, SMILES [H]OC(=O)[O-]
- propanoyl-CoA (MNXM1364266; chebi:57392), C24H36N7O17P3S, charge -4, SMILES CCC(=O)SCCNC(=O)CCNC(=O)[C@H](O)C(C)(C)COP(=O)([O-])OP(=O)([O-])OC[C@H]1O[C@@H](N2C=NC3=C2N=CN=C3N)[C@H](O)[C@@H]1OP(=O)([O-])[O-]
- ATP (MNXM3; chebi:30616), C10H12N5O13P3, charge -4, SMILES NC1=NC=NC2=C1N=CN2[C@@H]1O[C@H](COP(=O)([O-])OP(=O)([O-])OP(=O)([O-])[O-])[C@@H](O)[C@H]1O
- (S)-methylmalonyl-CoA (MNXM1107904; chebi:57327), C25H35N7O19P3S, charge -5, SMILES C[C@@H](C(=O)[O-])C(=O)SCCNC(=O)CCNC(=O)[C@H](O)C(C)(C)COP(=O)([O-])OP(=O)([O-])OC[C@H]1O[C@@H](N2C=NC3=C2N=CN=C3N)[C@H](O)[C@@H]1OP(=O)([O-])[O-]
- H(+) (MNXM1; mnx:PROTON), H, charge 1, SMILES [H+]
- ADP (MNXM40333; chebi:456216), C10H12N5O10P2, charge -3, SMILES NC1=NC=NC2=C1N=CN2[C@@H]1O[C@H](COP(=O)([O-])OP(=O)([O-])[O-])[C@@H](O)[C@H]1O
- phosphate (MNXM9; chebi:43474), HO4P, charge -2, SMILES [H]OP(=O)([O-])[O-]
EC numbers: 6.4.1.2 (acetyl-CoA carboxylase); 6.4.1.3 (propionyl-CoA carboxylase)

The same reaction in each source database:
- BiGG PPCOAC (Propionyl-CoA carboxylase): ADP C10H12N5O10P2 + H+ + (S)-Methylmalonyl-CoA + Phosphate = ATP C10H12N5O13P3 + Bicarbonate + Propanoyl-CoA
- BiGG PPCOACm (Propionyl-CoA carboxylase, mitochondrial): ADP C10H12N5O10P2 + H+ + Phosphate + (S)-Methylmalonyl-CoA = ATP C10H12N5O13P3 + Bicarbonate + Propanoyl-CoA
- KEGG R01859 (propanoyl-CoA:carbon-dioxide ligase (ADP-forming)): ATP + Propanoyl-CoA + HCO3- <=> ADP + Orthophosphate + (S)-Methylmalonyl-CoA
- MetaCyc PROPIONYL-COA-CARBOXY-RXN: ATP + propanoyl-CoA + hydrogen carbonate <=> H+ + (S)-methylmalonyl-CoA + phosphate + ADP
- Rhea 23720: propanoyl-CoA + hydrogencarbonate + ATP = (S)-methylmalonyl-CoA + ADP + phosphate + H(+)
- SABIO-RK 1929: ATP + Hydrogencarbonate + Propanoyl-CoA = ADP + Phosphate + (S)-2-Methyl-3-oxopropanoyl-CoA
- ModelSEED rxn01355 (Propanoyl-CoA:carbon-dioxide ligase (ADP-forming); Propionyl-CoA carboxylase; R01859; propanoyl-CoA:carbon-dioxide ligase (ADP-forming); propionyl coenzyme A carboxylase; propionyl-CoA carboxylase): ATP + Propionyl-CoA + H2CO3 = ADP + Phosphate + H+ + D-methylmalonyl-CoA
- ModelSEED rxn20619 (propionyl-CoA carboxylase; PROPIONYL-COA-CARBOXY-RXN.m; Propanoyl-CoA:carbon-dioxide ligase (ADP-forming); Propionyl-CoA carboxylase; propanoyl-CoA:carbon-dioxide ligase (ADP-forming); propionyl coenzyme A carboxylase): ATP + Propionyl-CoA + H2CO3 = ADP + Phosphate + H+ + D-methylmalonyl-CoA
- VMH PPCOAC: ATP + Propanoyl-CoA + Bicarbonate => h + ADP + hydrogenphosphate + (S)-methylmalonyl-CoA(5-)
- VMH PPCOACm: Propanoyl-CoA + ATP + Bicarbonate => h + ADP + hydrogenphosphate + (S)-methylmalonyl-CoA(5-)
